RHEA:60348: [histone H4]-N-methyl-L-lysine(20) N-methyltransferase

Enzyme classification: EC 2.1.1.362, [histone H4]-N-methyl-L-lysine(20) N-methyltransferase
Equation: N(6)-methyl-L-lysyl(20)-[histone H4] + S-adenosyl-L-methionine = N(6),N(6)-dimethyl-L-lysyl(20)-[histone H4] + S-adenosyl-L-homocysteine + H(+)
Left side:
- N(6)-methyl-L-lysyl(20)-[histone H4]: GENERIC:15555; reactive part N(6)-methyl-L-lysine residue (CHEBI:61929, position 20)
- S-adenosyl-L-methionine [S-adenosyl-L-methionine zwitterion]: CHEBI:59789; formula C15H23N6O5S, charge 1; SMILES C[S+](CC[C@H]([NH3+])C(=O)[O-])C[C@H]1O[C@@H](n2cnc3c(N)ncnc32)[C@H](O)[C@@H]1O
Right side:
- N(6),N(6)-dimethyl-L-lysyl(20)-[histone H4]: GENERIC:15556; reactive part N(6),N(6)-dimethyl-L-lysine residue (CHEBI:61976, position 20)
- S-adenosyl-L-homocysteine [S-adenosyl-L-homocysteine zwitterion]: CHEBI:57856; formula C14H20N6O5S, charge 0; SMILES Nc1ncnc2c1ncn2[C@@H]1O[C@H](CSCC[C@H]([NH3+])C(=O)[O-])[C@@H](O)[C@H]1O
- H(+) [hydron]: CHEBI:15378; formula H, charge 1; SMILES [H+]
Reaction SMILES (left to right): *N[C@@H](CCCC[NH2+]C)C(*)=O.C[S+](CC[C@H]([NH3+])C(=O)[O-])C[C@H]1O[C@@H](N2C=NC3=C2N=CN=C3N)[C@H](O)[C@@H]1O>>*N[C@@H](CCCC[NH+](C)C)C(*)=O.NC1=NC=NC2=C1N=CN2[C@@H]1O[C@H](CSCC[C@H]([NH3+])C(=O)[O-])[C@@H](O)[C@H]1O.[H+]
Status: approved, chemically balanced.
Gene Ontology function: GO:0140941 histone H4K20me methyltransferase activity
Cross-references: MetaCyc RXN-20609
Comment: RHEA:60348 part of RHEA:64456
Specific form of: N(6)-methyl-L-lysyl-[histone] + S-adenosyl-L-methionine = N(6),N(6)-dimethyl-L-lysyl-[histone] + S-adenosyl-L-homocysteine + H(+) (RHEA:21696)

Enzymes curated in Swiss-Prot (21 proteins, 10 organisms):
- Artemia parthenogenetica (Brine shrimp): SETD4, SET domain-containing protein 4 (A0A140C435; experimental; PMID:28031330)
- Caenorhabditis elegans: set-4, Histone-lysine N-methyltransferase Suv4-20 (Q09265; experimental; PMID:23028348)
- Homo sapiens (Human): KMT5B, Histone-lysine N-methyltransferase KMT5B (Q4FZB7; physiological direction left-to-right; experimental; PMID:24396869, PMID:28114273); KMT5C, Histone-lysine N-methyltransferase KMT5C (Q86Y97; physiological direction left-to-right; experimental; PMID:24396869, PMID:28114273); PRDM9, Histone-lysine N-methyltransferase PRDM9 (Q9NQV7; physiological direction left-to-right; by similarity); SETD4, SET domain-containing protein 4 (Q9NVD3; experimental; PMID:31308046)
- Mus musculus (Mouse): Setd4, SET domain-containing protein 4 (P58467; by similarity); Kmt5b, Histone-lysine N-methyltransferase KMT5B (Q3U8K7; physiological direction left-to-right; experimental; PMID:15145825, PMID:24049080, PMID:28114273); Kmt5c, Histone-lysine N-methyltransferase KMT5C (Q6Q783; physiological direction left-to-right; experimental; PMID:15145825, PMID:24049080, PMID:28114273); Prdm9, Histone-lysine N-methyltransferase PRDM9 (Q96EQ9; physiological direction left-to-right; experimental; PMID:24785241)
- Bos taurus (Bovine): KMT5B, Histone-lysine N-methyltransferase KMT5B (Q29RP8; physiological direction left-to-right; by similarity)
- Caenorhabditis briggsae: set-4, Histone-lysine N-methyltransferase Suv4-20 (A8WTV9; by similarity)
- Danio rerio (Zebrafish) (Brachydanio rerio): kmt5b, Histone-lysine N-methyltransferase KMT5B (Q5U3H2; physiological direction left-to-right; by similarity); prdm9, Histone-lysine N-methyltransferase PRDM9 (Q6P2A1; physiological direction left-to-right; by similarity)
- Drosophila melanogaster (Fruit fly): Hmt4-20, Histone-lysine N-methyltransferase Suv4-20 (Q9W5E0; curator inference; PMID:15145825)
- Rattus norvegicus (Rat): Kmt5b, Histone-lysine N-methyltransferase KMT5B (P0C2N5; physiological direction left-to-right; by similarity); Kmt5c, Histone-lysine N-methyltransferase KMT5C (P0C2N6; physiological direction left-to-right; by similarity); Prdm9, Histone-lysine N-methyltransferase PRDM9 (P0C6Y7; physiological direction left-to-right; by similarity)
- Xenopus laevis (African clawed frog): kmt5c, Histone-lysine N-methyltransferase KMT5C (A0JMZ4; physiological direction left-to-right; by similarity); kmt5b-b, Histone-lysine N-methyltransferase KMT5B-B (Q5RJX8; physiological direction left-to-right; by similarity); kmt5b-a, Histone-lysine N-methyltransferase KMT5B-A (Q6GP17; physiological direction left-to-right; by similarity)

Literature: PMID:15550243, PMID:15145825, PMID:24049080, PMID:23345616, PMID:27105552, PMID:24396869
